Tryptophan catabolism

Organism: Homo sapiens
Source: Reactome R-HSA-71240; GO: L-tryptophan catabolic process (GO:0006569)

Part of: Amino acid and derivative metabolism

Tryptophan is catabolized in seven steps to yield aminomuconate. Intermediates in this process are also used in the synthesis of serotonin and kynurenine (Peters 1991).
Evidence (PubMed): 1772073

Steps in order:

Step 1: L-valine(in) = L-valine(out)
SLC7A5, complexed with SLC3A2 in the plasma membrane, mediates the uptake of neutral amino acids. The process is Na+-independent and not coupled to H+ transport. As measured by Northern blotting SLC7A5 is widely expressed in the body. In situ hybridization studies indicate that the gene product is widely expressed in the body but not in the kidney (Pineda et al. 1999; Prasad et al. 1999, Vumma et al. 2008).
ligands of SLC7A5 [extracellular region] -> ligands of SLC7A5 [cytosol]
Catalysed by: SLC7A5:SLC3A2 [plasma membrane], L-amino acid transmembrane transporter activity
Where:
  ligands of SLC7A5 = any of L-His, L-Ile, L-Leu, L-methionine, L-Phe, L-Trp, L-Tyr, L-Val, L-Ala
  L-His = L-histidine zwitterion
  L-Ile = L-isoleucine zwitterion
  L-Leu = L-leucine zwitterion
  L-methionine = L-methionine zwitterion
  L-Phe = L-phenylalanine zwitterion
  L-Trp = L-tryptophan zwitterion
  L-Tyr = L-tyrosine zwitterion
  L-Val = L-valine zwitterion
  L-Ala = L-alanine zwitterion
  SLC7A5:SLC3A2 = complex of SLC7A5, SLC3A2
Evidence (PubMed): 10391915, 18262359, 10049700
Followed by: step 5, step 3, step 4

Step 2: L-tryptophan(in) = L-tryptophan(out)
Plasma membrane-associated SLC36A4 (solute carrier family 36 member 4, also known as PAT4 - Proton-coupled amino acid transporter 4) mediates the uptake of extracellular L-Trp (L-tryptophan) (Pillai & Meredith 2011). The plsma membrane localization of the transporter is inferred from studies of its mouse ortholog (Matsui & Fukuda 2013).
L-Trp [extracellular region] -> L-Trp [cytosol]
Catalysed by: SLC36A4 [plasma membrane], L-tryptophan transmembrane transporter activity
Evidence (PubMed): 23478338, 21097500
Followed by: step 5, step 3, step 4

Step 3: IDO1 dioxygenates L-Trp to NFK
Cytosolic indoleamine 2,3-dioxygenase (IDO) catalyzes the conversion of L-tryptophan and oxygen to formylkynurenine. The structure and catalytic properties of the human enzyme have been analyzed directly (Sugimoto et al. 2006); the subcellular location and monomeric state of the active form of the enzyme are inferred from the properties of its rabbit ortholog (Shimizu et al. 1976). In the body, IDO is ubiquitously expressed and is induced by interferon. These properties, together with IDO's broad substrate specificity, are consistent with the hypothesis that the enzyme functions in anti bacterial and inflammatory processes (Taylor and Feng 1991).
O2 + L-Trp -> NFK
Takes place in: cytosol
Catalysed by: indoleamine 2,3-dioxygenase:heme, L-tryptophan 2,3-dioxygenase activity (EC 1.13.11.11)
Where:
  NFK = N-formyl-L-kynurenine zwitterion
  indoleamine 2,3-dioxygenase:heme = complex of ferroheme, IDO1
  ferroheme = ferroheme b(2-)
Evidence (PubMed): 1907934, 26687, 16477023
Followed by: step 6

Step 4: IDO2 dioxygenates L-Trp to NFK
Cytosolic indoleamine 2,3-dioxygenase 2 (IDO2) catalyzes the conversion of L-tryptophan and oxygen to formylkynurenine. The catalytic properties of the human enzyme have been analyzed directly; the subcellular location and monomeric state of the active form of the enzyme are inferred from the properties of its rabbit ortholog. In the body, IDO2 mRNA can be detected in a variety of cells, including dendritic cells, consistent with a normal role in immune function and a pathological one in tumor progression. Two IDO2 variants common in human populations encode enzymatically inactive proteins, suggesting that absence of IDO2 activity may be common in humans (Metz et al. 2007).
O2 + L-Trp -> NFK
Takes place in: cytosol
Catalysed by: indoleamine 2,3-dioxygenase 2:heme, L-tryptophan 2,3-dioxygenase activity (EC 1.13.11.11)
Where:
  indoleamine 2,3-dioxygenase 2:heme = complex of ferroheme, IDO2
Evidence (PubMed): 17671174
Followed by: step 6

Step 5: TDO tetramer dioxygenates L-Trp to NFK
Cytosolic tryptophan 2,3-dioxygenase (TDO) tetramer catalyzes the conversion of L-tryptophan and oxygen to formylkynurenine. The structure and catalytic properties of the human enzyme are inferred from the close similarity of its predicted amino acid sequence (Comings et al. 1995) to that of the well-studied rat enzyme (Dick et al. 2001). In the body, TDO is found predominantly in the liver and is induced by metabolites such as tryptophan and histidine, and by glucocorticoids. These properties, together with TDO's narrow substrate specificity, are consistent with the hypothesis that the enzyme functions primarily in tryptophan catabolism and NAD biosynthesis (Taylor and Feng 1991).
O2 + L-Trp -> NFK
Takes place in: cytosol
Catalysed by: TDO2 tetramer, L-tryptophan 2,3-dioxygenase activity (EC 1.13.11.11)
Where:
  TDO2 tetramer = complex of 2 ferroheme, 4 TDO2
Evidence (PubMed): 11469796, 1907934, 8666386
Followed by: step 6

Step 6: AFMID hydrolyses NFK to L-KYN
Cytosolic arylformamidase (AFMID) catalyzes the hydrolysis of formylkynurenine to yield formate and L-kynurenine. Human AFMID has been identified only as an open reading frame; its activity is inferred from that of its well-characterized mouse homologue (Pabarcus and Casida 2002).
NFK + H2O -> L-KYN + HCOOH + H+
Takes place in: cytosol
Catalysed by: AFMID, arylformamidase activity (EC 3.5.1.9)
Where:
  L-KYN = L-kynurenine zwitterion
  HCOOH = formate
Evidence (PubMed): 12007602
Followed by: step 18, step 17, step 16, step 7

Step 7: kynurenine + O2 + NADPH + H+ => 3-hydroxykynurenine + NADP+ + H2O
Cytosolic kynurenine 3-monooxygenase (KMO) catalyzes the reaction of L-kynurenine, NADPH + H+, and O2 to form 3-hydroxy-L-kynurenine, NADP+, and H2O (Breton et al. 2000). The localization of KMO to the outer mitochondrial membrane is inferred from studies of the enzyme in rat liver mitochondria (Okamoto et al. 1967).
L-KYN + NADPH + O2 + H+ -> H2O + 3HKYN + NADP+
Takes place in: cytosol
Catalysed by: KMO [mitochondrial outer membrane], kynurenine 3-monooxygenase activity (EC 1.14.13.9)
Where:
  3HKYN = 3-hydroxy-L-kynurenine zwitterion
Evidence (PubMed): 4291901, 10672018
Followed by: step 13, step 8

Step 8: 3-hydroxykynurenine + H2O => 3-hydroxyanthranilate + alanine + H+
Cytosolic kynureninase catalyzes the hydrolysis of 3-hydroxy-L-kynurenine to form L-alanine and 3-hydroxyanthranilate.
H2O + 3HKYN -> L-Ala + 3HAA + H+
Takes place in: cytosol
Catalysed by: KYNU dimer, kynureninase activity (EC 3.7.1.3)
Where:
  3HAA = 3-hydroxyanthranilate
  KYNU dimer = complex of 2 PXLP-KYNU
  PXLP-KYNU: with N6-pyridoxal phosphate-L-lysine at 276
Evidence (PubMed): 9180257
Followed by: step 9

Step 9: 3-hydroxyanthranilate + O2 => 2-amino-3-carboxymuconate semialdehyde
Cytosolic 3-hydroxyanthranilate oxygenase catalyzes the reaction of 3-hydroxyanthranilate and O2 to form 2-amino-3-carboxymuconate semialdehyde.
O2 + 3HAA -> ACS
Takes place in: cytosol
Catalysed by: 3-hydroxyanthranilate oxygenase holoenzyme, 3-hydroxyanthranilate 3,4-dioxygenase activity (EC 1.13.11.6)
Where:
  ACS = cis,cis-2-ammonio-3-(3-oxoprop-1-enyl)but-2-enedioate(1-)
  3-hydroxyanthranilate oxygenase holoenzyme = complex of Fe2+, HAAO
Evidence (PubMed): 7514594
Followed by: step 10
Leads on, in another pathway, to: ACS transforms to QUIN non-enzymatically (in Nicotinate metabolism)

Step 10: 2-amino-3-carboxymuconate semialdehyde => 2-aminomuconate semialdehyde + CO2
At the beginning of this reaction, 1 molecule of '2-Amino-3-carboxymuconate semialdehyde' is present. At the end of this reaction, 1 molecule of 'CO2', and 1 molecule of '2-Aminomuconate semialdehyde' are present.
This reaction takes place in the 'cytoplasm' and is mediated by the 'carboxy-lyase activity' of '2-amino-3-carboxymuconate-6-semialdehyde decarboxylase homodimer'.
ACS + H+ -> CO2 + 2AMA
Takes place in: cytosol
Catalysed by: ACMSD dimer, carboxy-lyase activity (EC 4.1.1)
Where:
  2AMA = 2-aminomuconic 6-semialdehyde zwitterion
  ACMSD dimer = complex of 2 ACMSD
Evidence (PubMed): 12140278
Followed by: step 12, step 11

Step 11: 2AMA spontaneously forms picolinate
2-Aminomuconate semialdehyde (2AMA) spontaneously and non-enzymatically cyclizes, forming picolinate, which is an endogenous metal chelator within the brain that displays some protection against quinolinic acid induced toxicity and possesses immune regulatory activity (reviewed in Braidy et al., 2009).
2AMA -> picolinate + H2O + H+
Takes place in: cytosol
Evidence (PubMed): 22084582

Step 12: 2-aminomuconate semialdehyde + NAD+ + H2O => aminomuconate + NADH + H+
This reaction has been characterized in vitro using enzyme partially purified from cat liver (Ichiyama et al. 1965). The human event is inferred from the cat one. Neither the cat nor the human protein has been fully purified or sequenced.
H2O + 2AMA + NAD -> NADH + 2AM + H+
Takes place in: cytosol
Catalysed by: AM-SHDH, aminomuconate-semialdehyde dehydrogenase (NAD+) activity (EC 1.2.1.32)
Where:
  2AM = (2Z,4E)-2-ammoniomuconate(1-)
Evidence (PubMed): 14275130

Step 13: AADAT transaminates 3HKYN to xanthurenate
Kynurenine/alpha-aminoadipate aminotransferase (AADAT, KAT II) dimer transaminates 3-hydroxykynurenine (3HKYN) to xanthurenate, simultaneosly producing glycine (Gly) from glyoxylate. This reaction increases with age and B6 deficiency (Han et al., 2008; Sathyasaikumar et al., 2017). The cytosolic localization of human AADAT is inferred from work in rats (Rzeski et al., 2005).
glyoxylate + 3HKYN -> L-glycine + H2O + xanthurenate
Takes place in: cytosol
Catalysed by: AADAT dimer, transaminase activity (EC 2.6.1)
Where:
  L-glycine = glycine zwitterion
  AADAT dimer = complex of 2 PXLP-AADAT
  PXLP-AADAT: with N6-pyridoxal phosphate-L-lysine at 263
Evidence (PubMed): 18620547, 29031603, 15880762

Step 14: kynurenine + 2-oxoglutarate => 4-(2-aminophenyl)-2,4-dioxobutanoic acid + glutamate
AADAT dimer localized in the mitochondrial matrix catalyzes the reaction of kynurenine and 2-oxoglutarate to form APDBA (4-(2-aminophenyl)-2,4-dioxobutanoate) and glutamate (Han et al. 2008). Biochemical studies of kynurenine transamination in vitro invariably measure kynurenic acid, not 4-(2-aminophenyl)-2,4-dioxobutanoate, the expected transamination product. As noted by Miller et al. (1953), "The keto acid assumed to be formed prior to ring closure in the conversion of kynurenine to kynurenic acid has not yet been detected. In principle, such detection should be possible, since it is sufficiently stable to have been synthesized. It also remains to be established whether ring closure is spontaneous, enzymatic, or both. The formation of kynurenic acid from L-kynurenine by the L-amino acid oxidase of Neurospora suggests, however, that ring closure can be spontaneous, unless the somewhat improbable assumption is made that Neurospora filtrate contained the ring-closing enzyme."
L-KYN + 2OG -> APDBA + L-Glu
Takes place in: mitochondrial matrix
Catalysed by: AADAT dimer, L-kynurenine:2-oxoglutarate transaminase activity (EC 2.6.1.7)
Where:
  2OG = 2-oxoglutarate(2-)
  APDBA = 4-(2-aminophenyl)-2,4-dioxobutanoate
  L-Glu = L-glutamate(1-)
Evidence (PubMed): 18056995, 13069505
Followed by: step 15

Step 15: 4-(2-aminophenyl)-2,4-dioxobutanoate => H2O + kynurenate
Mitochondrial 4-(2-aminophenyl)-2,4-dioxobutanoate is thought to spontaneously condense with the elimination of water to form kynurenic acid (kynurenate).
Biochemical studies of kynurenine transamination in vitro invariably measure kynurenic acid, not 4-(2-aminophenyl)-2,4-dioxobutanoate, the expected transamination product. The reaction annotated here has not been demonstrated directly. As noted by Miller et al. (1953), "The keto acid assumed to be formed prior to ring closure in the conversion of kynurenine to kynurenic acid has not yet been detected. In principle, such detection should be possible, since it is sufficiently stable to have been synthesized. It also remains to be established whether ring closure is spontaneous, enzymatic, or both. The formation of kynurenic acid from L-kynurenine by the L-amino acid oxidase of Neurospora suggests, however, that ring closure can be spontaneous, unless the somewhat improbable assumption is made that Neurospora filtrate contained the ring-closing enzyme."
APDBA -> KYNA + H2O
Takes place in: mitochondrial matrix
Where:
  KYNA = kynurenate
Evidence (PubMed): 13069505

Step 16: PXLP-KYAT1 dimer transaminates L-KYN to KYNA
Kynurenine-oxoglutarate transaminase 1 (KYAT1, also known as CCBL) catalyzes the reaction of kynurenine (L-KYN) and 2-oxoglutarate (2OG) to form kynurenate (KYNA), L-glutamate, and water, in a two-step reaction involving an unstable intermediate, 4-(2-aminophenyl)-2,4-dioxobutanoate. The active form of KYAT1 is a homodimer with one molecule of pyridoxal phosphate (PXLP) bound to each monomer (Baran et al. 1994, Han et al. 2009, Rossi et al. 2004). The enzyme's cytosolic localization is inferred from that of recombinant protein overexpressed in transfected cells (Perry et al. 1995).
The alpha keto acids indole-3-propionic acid (I3PROPA) and indole-3-lactic acid (I3LACT) are potent inhibitors of KYAT1 (Han et al. 2009). Phenylalanine is an effective competitive inhibitor of kynurenine aminotransferase 1 (Han et al. 2004).
L-KYN + 2OG -> KYNA + L-Glu + H2O
Takes place in: cytosol
Catalysed by: PXLP-KYAT1 dimer, L-kynurenine:2-oxoglutarate transaminase activity (EC 2.6.1.7)
Inhibited by: I3LACT, I3PROPA | L-Phe
Where:
  PXLP-KYAT1 dimer = complex of 2 PXLP-K247-KYAT1
  PXLP-K247-KYAT1: with N6-pyridoxal phosphate-L-lysine at 247
  I3LACT, I3PROPA = any of I3LACT, I3PROPA
  I3LACT = (R)-indole-3-lactic acid
  I3PROPA = 3-(1H-indol-3-yl)propanoic acid
Evidence (PubMed): 19338303, 7883047, 13069505, 15364907, 8294935

Step 17: PXLP-KYAT3 (CCBL2) dimer transaminates L-KYN to KYNA
KYAT3 (CCBL2) catalyzes the reaction of kynurenine and 2-oxoglutarate to form KYNA (kynurenate), L-Glu (glutamate), and H2O. KYAT3 is known only as the predicted protein product of a cloned human gene closely homologous to KYAT1 (Yu et al. 2006). The structural and catalytic properties annotated here are inferred from those of KYAT1.
L-KYN + 2OG -> KYNA + L-Glu + H2O
Takes place in: cytosol
Catalysed by: CCBL2 dimer, L-kynurenine:2-oxoglutarate transaminase activity (EC 2.6.1.7)
Where:
  CCBL2 dimer = complex of 2 KAT3 (KYAT3)
  KAT3 (KYAT3): with N6-pyridoxal phosphate-L-lysine at 280
Evidence (PubMed): 16376499

Step 18: Unknown NAT N-acetylates kynurenine
Metabolomic studies have consistently detected the presence of N-acetylkynurenine in human plasma and urine (see e.g. Bush et al., 2020). An unknown N-acetyltransferase acetylates kynurenine to N-acetylkynurenine.
Ac-CoA + L-KYN -> N-acetylkynurenine + CoA-SH + H+
Takes place in: cytosol
Catalysed by: unknown N-acetyltransferase, N-acetyltransferase activity (EC 2.3.1.5)
Where:
  Ac-CoA = acetyl-CoA(4-)
  N-acetylkynurenine = N-acetylkynureninate(1-)
  CoA-SH = coenzyme A(4-)
Evidence (PubMed): 32271169

Members (14): AADAT, ACMSD, AFMID, HAAO, IDO1, IDO2, KMO, KYAT1, KYAT3, KYNU, SLC36A4, SLC3A2, SLC7A5, TDO2